DFT calculations of the reaction pathway with corresponding energy profiles
Self-assembly directed one-step synthesis of [4]radialene on Cu(100) surfaces. Qing Li, et al. Nat Commun. 2018;9:3113. PMC6078953, F5

DFT calculations of the reaction pathway with corresponding energy profiles. The cyclotetramerization reaction proceeds via the cooperative intermolecular hydrogen tautomerization and a [1 + 1 + 1 + 1] cycloaddition mechanism
